LEPR
Organism: Homo sapiens

Complexes listed under this subunit:
1. LEPR homodimer complex: LEPR x2 [CORUM, PDB; PMID 9038364; PDB:3v6o]
2. LEP x3, LEPR x3 [PDB, hu.MAP3; PDB:8x81, PDB:8x80, PDB:7z3q, PDB:8avf, PDB:8avo, PDB:8x85, PDB:8ave]